A compound

[Properties]
* Formula: C27H42Cl2N2O6
* Exact mass: 560.2420
* Mol weight: 561.53

[Classification]
* Prodrugs [br08324.html]

Name of this compound: Chloramphenicol palmitate
KEGG compound C11726

[Comment]
* Same as: D01072

[Cross-references]
* CAS: 530-43-8
* PubChem: 13891
* ChEBI: 3605
* J-GLOBAL: J6.700H
